plantamajoside
Rattus norvegicus, Comparative Toxicogenomics Database, MeSH C421173

Interactions in context:
- plantamajoside inhibits the reaction [Isoproterenol results in increased phosphorylation of AKT1 protein] (PMID 31009642)
- plantamajoside inhibits the reaction [Isoproterenol results in increased phosphorylation of GSK3B protein] (PMID 31009642)
- plantamajoside inhibits the reaction [Isoproterenol results in increased phosphorylation of HDAC2 protein] (PMID 31009642)
- plantamajoside inhibits the reaction [Isoproterenol results in increased expression of MYH7 mRNA] (PMID 31009642)
- plantamajoside inhibits the reaction [Isoproterenol results in increased expression of NPPA mRNA] (PMID 31009642)
- plantamajoside inhibits the reaction [Isoproterenol results in increased expression of NPPB mRNA] (PMID 31009642)
